Botulinum toxin type A (JAN)
KEGG drug D00783
Also called: Botox (TN); Dysport (TN)

Properties:
Source: Clostridium botulinum A

Efficacy:
Skeletal muscle relaxant, Neuromuscular blocking agent

Diseases:
Cervical dystonia

Targets:
SNAP25

Pathways of the targets:
Synaptic vesicle cycle (hsa04721)

Class:
Musculo-skeletal system agent
DG02029  Muscle relaxant
DG01696  Peripherally-acting muscle relaxant
DG03117  Nondepolarizing neuromuscular blocking agent

Classification:
Anatomical Therapeutic Chemical (ATC) classification > M MUSCULO-SKELETAL SYSTEM > M03 MUSCLE RELAXANTS > M03A MUSCLE RELAXANTS, PERIPHERALLY ACTING AGENTS > M03AX Other muscle relaxants, peripherally acting agents > M03AX01 Botulinum toxin
Therapeutic category of drugs in Japan > 1  Agents affecting nervous system and sensory organs > 12  Agents affecting peripheral nervous system > 122  Skeletal muscle relaxants > 1229  Others
Therapeutic category of drugs in Japan > 2  Agents affecting individual organs > 25  Urogenital and anal organ agents > 259  Miscellaneous > 2590  Miscellaneous
Drug groups > Musculo-skeletal system agent > DG02029  Muscle relaxant > DG01696  Peripherally-acting muscle relaxant > DG03117  Nondepolarizing neuromuscular blocking agent > DG00772  Botulinum toxin
Target-based classification of drugs > Not elsewhere classified > Organismal systems > Nervous system > SNAP25
New drug approvals in Europe [br08329.html] > European public assessment reports (EPAR) authorised medicine

Comment:
Same as: C07946
Therapeutic category: 1229 2590
ATC code: M03AX01
Chemical structure group: DG00772
Product (DG00772): D00783<JP/US> D02735<US> D11405<US> D08957<US> D10012<JP/US> D10949<US>

Cross-references:
CAS: 93384-43-1
PubChem: 7847848
ChEBI: 3160
